XCC2209 - Xanthomonadales
Xanthomonadales, RegPrecise 3

Biological process: Sugar utilization
Regulator family: LacI
Regulator type: Transcription factor
Regulation mode: repressor
Genomes: Xanthomonas campestris pv. campestris str. ATCC 33913 (12 genes); Stenotrophomonas maltophilia K279a (11 genes); Xanthomonas axonopodis pv. citri str. 306 (12 genes)
Most common sites: ATGTGAAAACGATTACATGT, CCATGTAAACGTTTTCTCAA, GTATGAAAACGCTTACAGTC, TCATGAAATCGCTTTCACCT, AGATGTAATCGATTACACGA, TCATGTAAACGCTTTCAATC

Regulated gene orthologs, most conserved first:
- ugpC (Multiple sugar ABC transporter, ATP-binding protein): 3 of 3 genomes (XCC2135, Smlt1794, XAC2072)
- COG5368 (Hypothetical sugar hydrolase): 3 of 3 genomes (XCC2207, Smlt3253, XAC2311)
- ugpB (Sugar ABC transporter, periplasmic sugar-binding protein): 3 of 3 genomes (XCC2206, Smlt3252, XAC2310)
- ugpA (Sugar ABC transporter, sugar permease protein 1): 3 of 3 genomes (XCC2205, Smlt3251, XAC2309)
- ugpE (Sugar ABC transporter, sugar permease protein 2): 3 of 3 genomes (XCC2204, Smlt3250, XAC2308)
- COG3408 (Hypothetical sugar binding and hydrolysis protein): 3 of 3 genomes (XCC2203, Smlt3249, XAC2307)
- bglX (Beta-glucosidase (EC 3.2.1.21)): 3 of 3 genomes (XCC3814, Smlt0449, XAC3869)
- PF10947 (hypothetical protein): 3 of 3 genomes (XCC4223, Smlt4137, XAC4357)
- omp2 (Putative carbohydrate outer membrane transporter, TonB-dependent): 3 of 3 genomes (XCC2469, Smlt1175, XAC2600)
- XCC2209 (Transcriptional regulator, LacI family): 3 of 3 genomes (XCC2209, Smlt3255, XAC2313)
- omp (Putative carbohydrate outer membrane transporter, TonB-dependent): 3 of 3 genomes (XCC2208, Smlt3254, XAC2312)
- COG3137 (Putative salt-induced outer membrane protein): 2 of 3 genomes (XCC3510, XAC0623)
